Pathway: L-proline biosynthesis
Organism: Bifidobacterium longum (strain NCC 2705)

Class: Amino-acid biosynthesis

Sub-pathway: L-glutamate 5-semialdehyde from L-glutamate
Step 1 of 2: Glutamate 5-kinase, gene proB (BL1285), UniProt Q8G4T9, EC 2.7.2.11
  L-glutamate + ATP = L-glutamyl 5-phosphate + ADP [RHEA:14877]
  Location: Cytoplasm
  Evidence for the pathway: by sequence model
Step 2 of 2: Gamma-glutamyl phosphate reductase, gene proA (BL1034), UniProt Q8G5H9, EC 1.2.1.41
  L-glutamate 5-semialdehyde + phosphate + NADP(+) = L-glutamyl 5-phosphate + NADPH + H(+) [RHEA:19541]
  Location: Cytoplasm
  Function: Catalyzes the NADPH-dependent reduction of L-glutamate 5-phosphate into L-glutamate 5-semialdehyde and phosphate. The product spontaneously undergoes cyclization to form 1-pyrroline-5-carboxylate.
  Evidence for the pathway: by sequence model
